L-methionine biosynthesis via de novo pathway in Streptococcus pneumoniae serotype 2 (strain D39 / NCTC 7466)

Class: Amino-acid biosynthesis

Sub-pathway: L-methionine from L-homocysteine (MetE route)
Step 1 of 1: 5-methyltetrahydropteroyltriglutamate--homocysteine methyltransferase, gene metE (SPD_0510), UniProt Q04LT6, EC 2.1.1.14
  5-methyltetrahydropteroyltri-L-glutamate + L-homocysteine = tetrahydropteroyltri-L-glutamate + L-methionine [RHEA:21196]
  Cofactors: Zn(2+)
  Evidence for the pathway: by sequence model

Sub-pathway: O-acetyl-L-homoserine from L-homoserine
Step 1 of 1: Homoserine O-acetyltransferase, gene metAA (SPD_1406), UniProt Q04JH2, EC 2.3.1.31
  L-homoserine + acetyl-CoA = O-acetyl-L-homoserine + CoA [RHEA:13701]
  Location: Cytoplasm
  Evidence for the pathway: by sequence model
